Regulator: MFG1
Species: Saccharomyces cerevisiae S288C
Database: Saccharomyces Genome Database
Regulator gene: YDL233W, Mfg1p

Activated targets (2):
- FLO11 (YIR019C), Flo11p: nucleic acid binding, pseudohyphal growth
- CUP9 (YPL177C), Cup9p: reporter gene assay, pseudohyphal growth
